Organism: Bartonella henselae str. Houston-1
EC: 5.3.1.6
Specific function: Catalyzes the reversible conversion of ribose-5-phosphate to ribulose 5-phosphate.
Domains: Rib_5-P_isom_A (PF06026)

## Associated metabolites
ribose-5-phosphate

## Pathways
Biosynthesis of amino acids (map01230); Biosynthesis of secondary metabolites (map01110); Carbon metabolism (map01200); Microbial metabolism in diverse environments (map01120); Pentose phosphate pathway (map00030)

## Gene Ontology
Biological process: pentose-phosphate shunt, non-oxidative branch
Molecular function: ribose-5-phosphate isomerase activity

## References
PMID 15210978

Protein: Ribose-5-phosphate isomerase A (gene RPIA, UniProt Q6G3V6, HMDBP14155); also called Phosphoriboisomerase A, PRI